Reaction: 3'-Phosphoadenylyl sulfate + Chondroitin <-> Adenosine 3',5'-bisphosphate + Chondroitin 4-sulfate (SABIO-RK)

Mus musculus: chondroitin 4-sulfotransferase (EC 2.8.2.5), Chst11 (Q9JME2). Source: N-linked oligosaccharides are required to produce and stabilize the active form of chondroitin 4-sulphotransferase-1 (PMID 15628971).
  Chondroitin + 3'-Phosphoadenylyl sulfate => Chondroitin 4-sulfate + Adenosine 3',5'-bisphosphate; recombinant; pH 6.8, 37 °C; concentration(3'-Phosphoadenylyl sulfate) 0 to 1e-06 M, concentration(Chondroitin) 0.0005 M, Km(3'-Phosphoadenylyl sulfate) 5e-07 M
  3'-Phosphoadenylyl sulfate + Chondroitin => Adenosine 3',5'-bisphosphate + Chondroitin 4-sulfate; concentration(Chondroitin) 0.0005 M, Km(3'-Phosphoadenylyl sulfate) 1.1e-06 M, concentration(3'-Phosphoadenylyl sulfate) 0 to 1e-06 M
  3'-Phosphoadenylyl sulfate + Chondroitin => Adenosine 3',5'-bisphosphate + Chondroitin 4-sulfate; recombinant; pH 6.8, 37 °C; concentration(Chondroitin) 0 to 0.0005 M, Km(Chondroitin) 0.0021 M, concentration(3'-Phosphoadenylyl sulfate) 1e-06 M
  Chondroitin + 3'-Phosphoadenylyl sulfate => Adenosine 3',5'-bisphosphate + Chondroitin 4-sulfate; concentration(Chondroitin) 0 to 0.0005 M, concentration(3'-Phosphoadenylyl sulfate) 1e-06 M, Km(Chondroitin) 0.0027 M
Rattus norvegicus: chondroitin 4-sulfotransferase (EC 2.8.2.5), Chst11 (P69478). Source: Purification and characterization of chondroitin 4-sulfotransferase from the culture medium of a rat chondrosarcoma cell line (PMID 9891016).
  Chondroitin + 3'-Phosphoadenylyl sulfate => Chondroitin 4-sulfate + Adenosine 3',5'-bisphosphate; tissue chondrosarcoma cell line; activated by Protamine, 1,4-Dithiothreitol; rate law Michaelis-Menten; pH 6.8, 37 °C; concentration(Protamine) 0.025 mg/ml, concentration(3'-Phosphoadenylyl sulfate) 1.25e-07 to 2e-06 M, concentration(Chondroitin) 0.0005 M, Km(3'-Phosphoadenylyl sulfate) 2.7e-07 M, concentration(1,4-Dithiothreitol) 0.002 M